Schematic signal transduction network representing the effect of chronic alcohol on protein balance in eWAT
Decreased whole-body fat mass produced by chronic alcohol consumption is associated with activation of S6K1-mediated protein synthesis and increased autophagy in epididymal white adipose tissue. Kristen T. Crowell, et al. Alcohol Clin Exp Res. ;40(9):1832-1845. PMC5009010, F9

Schematic signal transduction network representing the effect of chronic alcohol on protein balance in eWAT. Abbreviations are identified within the text of the manuscript. Bold arrows indicate activation of selected pathway components; Red circles indicate an alcohol-induced increased in phosphorylation and the presumed activation of respective substrates; light colored circles indicate phosphorylation sites not altered by alcohol; dark blue circle indicates an alcohol-induced decrease in phosphorylation.

Automatic matches of the figure's words to Homo sapiens gene names (unchecked): TSC2, TSC1, RHEB, EIF4B, ULK1, EEF2K, PDCD4, EIF4E, EEF2, ATG5, ATG12
Automatic matches of the figure's words to Mus musculus gene names (unchecked): Tsc2, Tsc1, Rheb, Eif4b, Ulk1, Eef2k, Pdcd4, Eif4e, Eef2, Atg5, Atg12
